Phytoene synthase, chloroplastic (PSY1, UniProt P37271)

Organism: Arabidopsis thaliana
EC: 2.5.1.32

Reactions catalysed
2 Geranylgeranyl-PP => 2 Pyrophosphate + Prephytoene diphosphate
Prephytoene diphosphate => Phytoene + 2 Pyrophosphate

Function
Catalyzes the reaction from prephytoene diphosphate to phytoene.